Equation: delta-tocopherol + S-adenosyl-L-methionine = beta-tocopherol + S-adenosyl-L-homocysteine + H(+)
Left side:
- delta-tocopherol [δ-tocopherol]: CHEBI:47772; formula C27H46O2, charge 0; SMILES Cc1cc(O)cc2c1O[C@](C)(CCC[C@H](C)CCC[C@H](C)CCCC(C)C)CC2
- S-adenosyl-L-methionine [S-adenosyl-L-methionine zwitterion]: CHEBI:59789; formula C15H23N6O5S, charge 1; SMILES C[S+](CC[C@H]([NH3+])C(=O)[O-])C[C@H]1O[C@@H](n2cnc3c(N)ncnc32)[C@H](O)[C@@H]1O
Right side:
- beta-tocopherol [β-tocopherol]: CHEBI:47771; formula C28H48O2, charge 0; SMILES Cc1cc(O)c(C)c2c1O[C@](C)(CCC[C@H](C)CCC[C@H](C)CCCC(C)C)CC2
- S-adenosyl-L-homocysteine [S-adenosyl-L-homocysteine zwitterion]: CHEBI:57856; formula C14H20N6O5S, charge 0; SMILES Nc1ncnc2c1ncn2[C@@H]1O[C@H](CSCC[C@H]([NH3+])C(=O)[O-])[C@@H](O)[C@H]1O
- H(+) [hydron]: CHEBI:15378; formula H, charge 1; SMILES [H+]
Reaction SMILES (left to right): CC1=C2\O[C@](C)(CCC[C@H](C)CCC[C@H](C)CCCC(C)C)CC\C2=C\C(O)=C\1.C[S+](CC[C@H]([NH3+])C(=O)[O-])C[C@H]1O[C@@H](N2C=NC3=C2N=CN=C3N)[C@H](O)[C@@H]1O>>CC1=C2\CC[C@@](C)(CCC[C@H](C)CCC[C@H](C)CCCC(C)C)O\C2=C(C)\C=C\1O.NC1=NC=NC2=C1N=CN2[C@@H]1O[C@H](CSCC[C@H]([NH3+])C(=O)[O-])[C@@H](O)[C@H]1O.[H+]
Status: approved, chemically balanced.

Enzymes curated in Swiss-Prot (2 proteins, 2 organisms):
- Arabidopsis thaliana (Mouse-ear cress): VTE4 (Q9ZSK1; experimental; PMID:9851934)
- Oryza sativa subsp. japonica (Rice): VTE4 (Q6ZIK0; by similarity)

Literature: PMID:12492478

Enzyme classification: EC 2.1.1.95, tocopherol C-methyltransferase
Gene Ontology function: GO:0050342 tocopherol C-methyltransferase activity
Cross-references: KEGG R07504
Rhea entry RHEA:37991.
